A compound

## Properties
* Formula: C20H26N10O13P2
* Exact mass: 676.1156
* Mol weight: 676.43

## Reactions
* Cyclic di-3',5'-adenylate + H2O <=> this compound (R12345, EC 3.1.4.59)
* this compound + H2O <=> 2 AMP (R12346, EC 3.1.4.60)

The compound described above: 5'-O-Phosphonoadenylyl-(3'->5')-adenosine
KEGG compound C22092
Also called: pApA

## Cross-references
* CAS: 3593-47-3
* PubChem: 384585150
